MNXR191222: Citrate:CoA ligase (ADP-forming)

Reaction: citrate (MNXM1107752) + ATP (MNXM3) + CoA (MNXM727276) = (3S)-citryl-CoA (MNXM1107835) + ADP (MNXM40333) + phosphate (MNXM9)
Mass and charge balanced.
Compounds:
- citrate (MNXM1107752; chebi:16947), C6H5O7, charge -3, SMILES O=C([O-])CC(O)(CC(=O)[O-])C(=O)[O-]
- ATP (MNXM3; chebi:30616), C10H12N5O13P3, charge -4, SMILES NC1=NC=NC2=C1N=CN2[C@@H]1O[C@H](COP(=O)([O-])OP(=O)([O-])OP(=O)([O-])[O-])[C@@H](O)[C@H]1O
- CoA (MNXM727276; chebi:57287), C21H32N7O16P3S, charge -4, SMILES CC(C)(COP(=O)([O-])OP(=O)([O-])OC[C@H]1O[C@@H](N2C=NC3=C2N=CN=C3N)[C@H](O)[C@@H]1OP(=O)([O-])[O-])[C@@H](O)C(=O)NCCC(=O)NCCS
- (3S)-citryl-CoA (MNXM1107835; chebi:57321), C27H36N7O22P3S, charge -6, SMILES CC(C)(COP(=O)([O-])OP(=O)([O-])OC[C@H]1O[C@@H](N2C=NC3=C2N=CN=C3N)[C@H](O)[C@@H]1OP(=O)([O-])[O-])[C@@H](O)C(=O)NCCC(=O)NCCSC(=O)C[C@@](O)(CC(=O)[O-])C(=O)[O-]
- ADP (MNXM40333; chebi:456216), C10H12N5O10P2, charge -3, SMILES NC1=NC=NC2=C1N=CN2[C@@H]1O[C@H](COP(=O)([O-])OP(=O)([O-])[O-])[C@@H](O)[C@H]1O
- phosphate (MNXM9; chebi:43474), HO4P, charge -2, SMILES [H]OP(=O)([O-])[O-]
EC numbers: 6.2.1.18 (citrate--CoA ligase)

The same reaction in each source database:
- MetaCyc CITRATE--COA-LIGASE-RXN: citrate + coenzyme A + ATP => (3S)-citryl-CoA + ADP + phosphate
- Rhea 21472: citrate + ATP + CoA = (3S)-citryl-CoA + ADP + phosphate
- ModelSEED rxn00971 (Citrate:CoA ligase (ADP-forming); R01322; citrate thiokinase; citrate-CoA ligase; citrate:CoA ligase; citrate:CoA ligase (ADP-forming); citryl-CoA synthetase): ATP + CoA + Citrate = ADP + Phosphate + (3S)-Citryl-CoA
